Relations of Homo sapiens NAT8 in HumanCyc, through Pathway Commons
Pathway Commons derived these pairs by rule from the database's reactions. Any PMIDs belong to those reactions, and may not test the pair.

NAT8 catalyses a step that follows the step catalysed by ABHD14B [PMID 31478652]; ACAA1 [PMID 6766863, 11330072]; ACAA2 [PMID 18371312]; ACAT1 [PMID 5725512, 17371050]; ACAT2 [PMID 15733928]; ACLY [PMID 22718913]; ACSS1; ACSS2 [PMID 10843999]; ACSS3; ALDH1B1; ALDH3A1; ALDH3B1; ALDH3B2; ALDH6A1 [PMID 1527093]; HADHB; HMGCL [PMID 8027038]; HMGCLL1 [PMID 22865860]; MLYCD [PMID 10455107]; SCP2 [PMID 10706581].
NAT8 catalyses a step that precedes the step catalysed by AACS; ABHD14B [PMID 31478652]; ACAA1 [PMID 6766863, 11330072]; ACAA2 [PMID 18371312]; ACAT1 [PMID 5725512, 17371050]; ACAT2 [PMID 15733928]; ACLY [PMID 22718913]; ACSBG1; ACSBG2; ACSF3 [PMID 21846720]; ACSL1 [PMID 7061494, 10548543, 17425515, 18024425, 19011241, 20480548]; ACSL3; ACSL6 [PMID 15655248]; ACSM1 [PMID 10434065, 11470804]; ACSM3; ACSM4; ACSM5; ACSM6; ACSS1; ACSS2 [PMID 10843999]; ACSS3; ALDH1B1; ALDH3A1; ALDH3B1; ALDH3B2.
NAT8 catalyses a step that precedes the step catalysed by ALDH6A1 [PMID 1527093, 10947204]; BCKDHA [PMID 2365818, 3718468, 9621512]; BCKDHB [PMID 2365818, 3718468, 9621512]; CPT1A [PMID 9691089]; CPT1B [PMID 9344464]; CPT1C; CPT2 [PMID 1528846]; DBT [PMID 2365818, 3718468, 9621512]; DHTKD1 [PMID 23141293]; DLD [PMID 2365818, 3718468, 9621512]; HADHB [PMID 7639525]; SCP2 [PMID 10706581]; SLC27A2 [PMID 10198260, 21683154]; SLC27A4 [PMID 15653672]; SLC27A5.